# Pachypodol
KEGG compound C10117
Also called: Quercetin 3,7,3'-trimethyl ether

Properties:
- Formula: C18H16O7
- Exact mass: 344.0896
- Mol weight: 344.31

Classification:
- Lipids > PK  Polyketides > PK12 Flavonoids > PK1211 Flavones and Flavonols
- Phytochemical compounds > Flavonoids > Flavonoids > Flavonols

Cross-references:
- CAS: 33708-72-4
- PubChem: 12303
- ChEBI: 70007
- LIPIDMAPS: LMPK12112754
- KNApSAcK: C00004646
- J-GLOBAL: J23.593H
